Organism: Yersinia pestis KIM
Source: RegPrecise 3
Regulator type: RNA regulatory element
Size: 1 genes in 1 operons
Method: comparative genomics reconstruction; positions are relative to the first gene's start codon

Regulated operons:
Operon rpsO
  Element: TGGGTTGCTGAATTA... at -61 (score 102.5)
  rpsO (y0691): SSU ribosomal protein S15p (S13e)

Regulon: S15 regulon
Biological process: Ribosome biogenesis
Regulator family: RF00114
Regulog: S15 - Enterobacteriales
